Organism: Desulfovibrio vulgaris str. Miyazaki F
Source: RegPrecise 3
Regulator type: RNA regulatory element
Size: 7 genes in 2 operons
Method: comparative genomics reconstruction; positions are relative to the first gene's start codon

Regulated operons:
Operon nrdD-DvMF_1472
  Element: CAAAGGGAATCCGGT... at -372 (score 26.9)
  nrdD (DvMF_1473): Ribonucleotide reductase of class III (anaerobic), large subunit (EC 1.17.4.2)
  DvMF_1472: Hypothetical protein
Operon cbiK-btuC-btuD-btuF-cbiL
  Element: CTATCCATGAACCTT... at -382 (score 95)
  cbiK (DvMF_1496): Sirohydrochlorin cobaltochelatase CbiK (EC 4.99.1.3)
  btuC (DvMF_1497): Vitamin B12 ABC transporter, permease component BtuC
  btuD (DvMF_1498): Vitamin B12 ABC transporter, ATPase component BtuD
  btuF (DvMF_1499): Vitamin B12 ABC transporter, B12-binding component BtuF
  cbiL (DvMF_1500): Cobalt-precorrin-2 C20-methyltransferase (EC 2.1.1.130)

Regulon: Cobalamin regulon
Biological process: Cobalamin biosynthesis
Effector: Adenosylcobalamin
Regulator family: RF00174
Regulog: Cobalamin - Desulfovibrionales
